Text mining of the figure suggests these Homo sapiens genes: MMP2, MAPK3, ABCB1, SLIT2, PYCARD, VEGFA, EGF, PLAU, MYC, XBP1, ERBB2, GRB7, RASSF1, AR, RB1, TP73, JUN, FOXA1, PTEN, POR, GATA3, CINN, ESR2, TFF3, IGF1R, PI3, ESAT, BCL2, CCND1, APC, EGFR, MGMT, ATM, MUC1, BAD, ID1, SRC, PTGS2

Caption: Diagram of the relationship between genes and their genetic functions. Correspondence between each gene and its function is shown by connections between lines. In the “Cancer Classification Markers” section, 17 classification marker genes were categorized in accordance with Di Palma classification. Filled “yellow” highlights represent significant differences in gene expression by immunostaining classification. Filled “violet” highlights represent significant differences in gene expression by onset classification (Ca-ex-PA > de novo). Filled “pink” highlights represent significant differences in gene expression by onset classification (de novo > Ca-ex-PA). Analysis by genetic function revealed that the significant differences in expression between Ca-ex-PA and de novo were concentrated in genes associated with angiogenesis and the AKT/PI3K signaling pathway (Fisher’s test: p-value = 0.025 and 0.004, respectively).
Paper: Enhanced Angiogenesis in Salivary Duct Carcinoma Ex-Pleomorphic Adenoma. Takayoshi Suzuki, et al. Front Oncol. 2020;10:603717. PMC7937931, F3
Pathway figure: Relationship between genes and their genetic functions
